# copper(1+)
Type: small molecule
Organism: Homo sapiens
Identifier: CHEBI:49552

Curated causal relations that act on it:
1. ATP7A (Copper-transporting ATPase 1) up-regulates the quantity of copper(1+) (small molecule) by relocalization.
  Evidence (PMID 28389643): Menkes disease (MD) is caused by mutations in ATP7A, encoding a copper- transporting P-type ATPase which exhibits copper-dependent trafficking. ATP7A is found in the Trans-Golgi Network (TGN) at low copper concentrations, and in the post-Golgi compartments and the plasma membrane at higher concentrations.
2. ATP7B (Copper-transporting ATPase 2) up-regulates the quantity of copper(1+) (small molecule) by relocalization.
  Evidence (PMID 24706876): WD is caused by mutations in ATP7B, a transporter that loads Cu(I) onto newly synthesized cupro-enzymes in the trans-Golgi network (TGN) and exports excess copper out of cells by trafficking from the TGN to the plasma membrane.